ABC-type glutathione transporter
EC 7.4.2.10
Class: Translocases > Catalysing the translocation of amino acids and peptides > Linked to the hydrolysis of a nucleoside triphosphate
Systematic name: ATP phosphohydrolase (ABC-type,glutathione-importing)
Also called: glutathione transporting ATPase; glutathione ABC transporter; gsiACD (gene names)

[Reaction]
ATP + H2O + glutathione-[glutathione-binding protein][side 1] = ADP + phosphate + glutathione[side 2] + [glutathione-binding protein][side 1]

[Substrates]
ATP; H2O; glutathione-[glutathione-binding protein][side 1]

[Products]
ADP; phosphate; glutathione[side 2]; [glutathione-binding protein][side 1]

[Comment]
A prokaryotic ATP-binding cassette (ABC) type transporter, characterized by the presence of two similar ATP-binding domains/proteins and two integral membrane domains/proteins. The enzyme from the bacterium Escherichia coli is a heterotrimeric complex that interacts with an extracytoplasmic substrate binding protein to mediate the uptake of glutathione.

[History]
EC 7.4.2.10 created 2019

[References]
Suzuki H et al. The yliA, -B, -C, and -D genes of Escherichia coli K-12 encode a novel glutathione importer with an ATP-binding cassette. J Bacteriol 187:5861-7 (2005) PMID:16109926
Moussatova A et al. ATP-binding cassette transporters in Escherichia coli. Biochim Biophys Acta 1778:1757-71 (2008) PMID:18634750
